Schematic structure for biosynthetic pathway of mineralocorticoids, glucocorticoids and sex steroid hormones in the adrenal cortex
Molecular Diagnosis of Congenital Adrenal Hyperplasia in Iran: Focusing on CYP21A2 Gene. Bahareh Rabbani, et al. Iran J Pediatr. 2011 Jun;21(2):139-150. PMC3446151, Fig. 1

Candidate Homo sapiens genes, from OCR of the figure and alias matching: HSD3B2, CYP21A2
